Reaction: [Reduced NADPH---hemoprotein reductase] + O2 + Castasterone = [Oxidized NADPH---hemoprotein reductase] + brassinolide + 2 H2O
Not balanced or not checked.
Compounds:
- [Reduced NADPH---hemoprotein reductase] (MNXM728239; keggC:C03024)
- O2 (MNXM735438; chebi:15379), O2, charge 0, SMILES O=O
- Castasterone (MNXM736444; keggC:C15794), C28H48O5, charge 0, SMILES CC(C)[C@H](C)[C@@H](O)[C@H](O)[C@@H](C)[C@H]1CCC2[C@@H]3CC(=O)[C@H]4C[C@H](O)[C@H](O)C[C@]4(C)[C@H]3CC[C@@]21C
- [Oxidized NADPH---hemoprotein reductase] (MNXM729103; keggC:C03161)
- brassinolide (MNXM739698; chebi:28277), C28H48O6, charge 0, SMILES CC(C)[C@H](C)[C@@H](O)[C@H](O)[C@@H](C)[C@H]1CC[C@H]2[C@@H]3COC(=O)[C@H]4C[C@H](O)[C@H](O)C[C@]4(C)[C@H]3CC[C@]12C
- H2O (WATER; mnx:WATER), H2O, charge 0, SMILES [H]O[H]

The same reaction in each source database:
- KEGG: Castasterone + [Reduced NADPH---hemoprotein reductase] + Oxygen <=> Brassinolide + [Oxidized NADPH---hemoprotein reductase] + 2 H2O

Names: castasterone,NADPH---hemoprotein reductase:oxygen oxidoreductase (lactonizing, brassinolide-forming); brassinolide synthase
EC numbers: 1.14.14.180 (brassinolide synthase)
Source identifiers: KEGG R07471
MetaNetX MNXR152474
